Phytochemicals in Chemoprevention: A Cost-Effective Complementary Approach
Phytochemicals in Chemoprevention: A Cost-Effective Complementary Approach. Aayush Jain, et al. J Cancer. 2021;12(12):3686-3700. PMC8120178, F2

PTEN, a tumor suppressor and regulator of the PI3K/AKT pathway is commonly disrupted and unable to inhibit AKT phosphorylation during the early stages of cancer progression. Curcumin inhibits PI3K and blocks AKT phosphorylation which in turn blocks mTOR and MDM2 phosphorylation while preventing inactivation of GSK3β via phosphorylation and the suppression of pro-apoptotic and antiproliferative proteins, reducing cell growth, proliferation, and motility -.

Automatic matches of the figure's words to Homo sapiens gene names (unchecked): GSK3B, MDM2, BAD, MTOR
